Organism: Mus musculus
Source: PhosphoSitePlus regulatory sites

Modified sites with a known effect (2):
- K327 acetylation: SETLTRAkFEELNMD | domain HSP70 | function: molecular association, regulation | protein binding: ATAT1 (induced) | note: prevents activation and excessive inflammation | PMID 37978190
- K327 ubiquitylation: SETLTRAkFEELNMD | domain HSP70 | function: protein degradation; molecular association, regulation | protein binding: ENaC-beta (induced) | note: ATAT1 has a stronger affinity for GRP78 than ENAC-beta | PMID 37978190

Protein: Hspa5 (heat shock protein family A (Hsp70) member 5)
Protein type: Chaperone; Heat shock protein; KINASE
UniProt: P20029
